Reaction: NADH (MNXM10) + CO2 (MNXM13) + H(+) (MNXM1) + pyridoxine 5'-phosphate (MNXM454) + phosphate (MNXM9) + 2 H2O (WATER) = 1-deoxy-D-xylulose 5-phosphate (MNXM622) + 4-(phosphooxy)-L-threonine (MNXM759) + NAD(+) (MNXM8)
Mass and charge balanced.
Compounds:
- NADH (MNXM10; chebi:57945), C21H27N7O14P2, charge -2, SMILES NC(=O)C1=CN([C@@H]2O[C@H](COP(=O)([O-])OP(=O)([O-])OC[C@H]3O[C@@H](N4C=NC5=C4N=CN=C5N)[C@H](O)[C@@H]3O)[C@@H](O)[C@H]2O)C=CC1
- CO2 (MNXM13; chebi:16526), CO2, charge 0, SMILES O=C=O
- H(+) (MNXM1; mnx:PROTON), H, charge 1, SMILES [H+]
- pyridoxine 5'-phosphate (MNXM454; chebi:58589), C8H10NO6P, charge -2, SMILES CC1=C(O)C(CO)=C(COP(=O)([O-])[O-])C=N1
- phosphate (MNXM9; chebi:43474), HO4P, charge -2, SMILES [H]OP(=O)([O-])[O-]
- H2O (WATER; mnx:WATER), H2O, charge 0, SMILES [H]O[H]
- 1-deoxy-D-xylulose 5-phosphate (MNXM622; chebi:57792), C5H9O7P, charge -2, SMILES CC(=O)[C@@H](O)[C@H](O)COP(=O)([O-])[O-]
- 4-(phosphooxy)-L-threonine (MNXM759; chebi:58452), C4H8NO7P, charge -2, SMILES [NH3+][C@H](C(=O)[O-])[C@H](O)COP(=O)([O-])[O-]
- NAD(+) (MNXM8; chebi:57540), C21H26N7O14P2, charge -1, SMILES NC(=O)C1=CC=C[N+]([C@@H]2O[C@H](COP(=O)([O-])OP(=O)([O-])OC[C@H]3O[C@@H](N4C=NC5=C4N=CN=C5N)[C@H](O)[C@@H]3O)[C@@H](O)[C@H]2O)=C1

The same reaction in each source database:
- BiGG: CO2 CO2 + H+ + 2 H2O H2O + Nicotinamide adenine dinucleotide - reduced + Pyridoxine 5'-phosphate + Phosphate = 1-deoxy-D-xylulose 5-phosphate + Nicotinamide adenine dinucleotide + O-Phospho-4-hydroxy-L-threonine
- ModelSEED: NAD + 4-(Phosphonooxy)-threonine + 1-deoxy-D-xylulose5-phosphate = 2 H2O + NADH + Phosphate + CO2 + H+ + Pyridoxine phosphate
- VMH: Nicotinamide adenine dinucleotide + O-Phospho-4-hydroxy-L-threonine + 1-deoxy-D-xylulose 5-phosphate => h + 2 Water + Nicotinamide adenine dinucleotide - reduced + Carbon dioxide + hydrogenphosphate + Pyridoxine 5-phosphate

Names: Pyridoxine 5'-phosphate synthase; PDX5PS

Source identifiers: BiGG PDX5PS, ModelSEED rxn09072, VMH PDX5PS
MetaNetX MNXR102439
